Relations of Homo sapiens MIR1911 in Comparative Toxicogenomics Database, through Pathway Commons

MIR1911 is affected by aflatoxin B1 [PMID 30157460]; hydrogen peroxide [PMID 26339600].